hsa-miR-146a-3p
Mus musculus, miRTarBase

Content: experimentally tested microRNA to target interactions; genes are those of the organism named

Weak evidence from HITS-CLIP聽, PMID 24038734 (2):
Baz2a Slfn5
